# 9-anthroic acid
Type: synthetic organic

Targets:
1. CaCC [ANO1] (inhibitor, inhibition, non-selective; human)
2. ClC-1 [CLCN1] (channel blocker, non-selective; human)
3. VRAC (channel blocker, non-selective; human)